Spectinomycin Action Pathway
Source: PathBank, through Pathway Commons. Organism: Homo sapiens.
The pairs below are inferred automatically from reactions and complexes. Any citations are for those, not for the pair itself.

Network:
- ATP is used to produce adenosine 5'-monophosphate, diphosphate(4-).

Genes (0): 
Small molecules (3): ATP; adenosine 5'-monophosphate; diphosphate(4-)